UBA3: innate immunity interactions
Curated in InnateDB. Organism: Homo sapiens.

NEDD8 physically associates with UBA3 (physical association). anti tag coimmunoprecipitation, epithelial cell, embryonic kidney cell line, PMID 21145461